Relations of Homo sapiens FREY1 in Comparative Toxicogenomics Database, through Pathway Commons

FREY1 is affected by Lactic Acid [PMID 30851411]; Licochalcone B [PMID 33647349]; N(alpha)-methyl-L-tryptophan [PMID 31054353]; benzo[a]pyrene [PMID 27901495]; bisphenol A [PMID 25181051, 31715268, 38074096]; cisplatin [PMID 27392435]; rotenone [PMID 29955902]; sunitinib [PMID 31533062]; valproic acid [PMID 29154799].